Regulated operon: ylmDEFGH
Species: Bacillus subtilis 168
Database: DBTBS 4.1

Genes
Genes Synonyms Direction Genome position Function COG ID
ylmD
+ 1609327..1610163 COG1496S
ylmE
+ 1610170..1610862 COG0325R
ylmF
+ 1610168..1610617

 
ylmG
+ 1611321..1611593 COG0762S
ylmH
+ 1611654..1612427 COG2302S

Operon evidence: Genome analysis
Reference:

Promoters

Binding factor Regulation Location Absolute position Binding seq.(cis-element) Experimental evidence
Spo0A Negative ND ND ND Molle V, et al. (2003): GS CH

Terminator

Terminator sequence Absolute position Position from stop codon Free energy [kcal/mol] Downstream of
AGTTACGTTTGAACGACAAAAATAGTCGGTTTTTCAGTTTTTTT
             >>>>       <<<<
1612416..1612430
-11..3
-6.4
ylmH
